Blood group A/B Lewis y antigen biosynthesis
KEGG network element N01669, Homo sapiens
Type: Reference

Definition:
[TypeIIA,TypeIIB] -- FUT3*Le -> [ALey,BLey]

Steps:
(1) [TypeIIA,TypeIIB] ([Type II A antigen, Type II B antigen]) is converted or moved to [ALey,BLey] ([III3, IV2Fuca, IV3GalNAca-nLc4-Cer, III3, IV3Gala-nLc4-Cer]) by FUT3*Le (FUT3*).

Variants:
* 2525v1 (FUT3*Le)  FUT3 Le allele

Metabolites:
* Type II A antigen (G00054)
* Type II B antigen (G00052)
* III3,IV2Fuca,IV3GalNAca-nLc4-Cer (G00734)
* III3,IV2Fuca,IV3Gala-nLc4-Cer (G01439)

Genes:
* FUT3; fucosyltransferase 3 (Lewis blood group) (GeneID 2525)

Network maps:
* Blood group carbohydrate antigen biosynthesis (nt06035)

Pathways:
* Glycosphingolipid biosynthesis - lacto and neolacto series (hsa00601)

References:
* Jajosky RP et al. ABO blood group antigens and differential glycan expression: Perspective on the evolution of common human enzyme deficiencies. iScience 26:105798 (2023) doi:10.1016/j.isci.2022.105798
